Data on one enzyme class from the literature (BRENDA)

Natural substrates and products:
- [histone H3]-N6,N6,N6-trimethyl-L-lysine 27 + 2-oxoglutarate + O2 -> [histone H3]-N6,N6-dimethyl-L-lysine 27 + succinate + formaldehyde + CO2; Homo sapiens [Chen 2018]
- [histone H3]-N6,N6,N6-trimethyl-L-lysine27 + 2-oxoglutarate + O2 -> [histone H3]-N6,N6-dimethyl-L-lysine27 + succinate + formaldehyde + CO2; Oryza sativa Japonica Group [Cheng 2018]
- [histone H3]-N6,N6,N6-trimethyllysine27 + 2 2-oxoglutarate + 2 O2 -> [histone H3]-N6-methyllysine27 + 2 succinate + 2 formaldehyde + 2 CO2; Homo sapiens [Agger 2007]
- [histone H3]-N6,N6,N6-trimethyllysine27 + 2-oxoglutarate + O2 -> [histone H3]-N6,N6-dimethyllysine27 + succinate + formaldehyde + CO2; Homo sapiens [Agger 2007]
- [histone H3]-N6,N6-dimethyl-L-lysine 27 + 2-oxoglutarate + O2 -> [histone H3]-N6-methyl-L-lysine 27 + succinate + formaldehyde + CO2; Homo sapiens [Chen 2018]
- [histone H3]-N6,N6-dimethyllysine27 + 2-oxoglutarate + O2 -> [histone H3]-N6-methyllysine27 + succinate + formaldehyde + CO2; Homo sapiens [Agger 2007]

Substrates and products:
- UTX prefers H3K27me2 and H3K27me3 over H3K27me1 as substrates. No substrates: methylated histone residues H3K4, H3K9, and H3K36; Homo sapiens [Hong 2007]
- monomethylated histone H3K27 is a poor substrate. No substrates: methylated histone residues H3K4, H3K9, H3K36, H3K79, and H4K20; Homo sapiens [Lee 2007]
- no substrates: methylated histone residues H3K4 and H3K9; Homo sapiens [Xiang 2007]
- [histone H3]-N6,N6,N6-trimethyllysine27 + 2 2-oxoglutarate + 2 O2 -> [histone H3]-N6-methyllysine27 + 2 succinate + 2 formaldehyde + 2 CO2; Homo sapiens [Hong 2007, Lee 2007]
- [histone H3]-N6,N6,N6-trimethyllysine27 + 2-oxoglutarate + O2 -> [histone H3]-N6,N6-dimethyllysine27 + succinate + formaldehyde + CO2; Mus musculus, Homo sapiens [De Santa 2007, Lan 2007, Hong 2007, Lee 2007]
- [histone H3]-N6,N6-dimethyllysine27 + 2-oxoglutarate + O2 -> [histone H3]-N6-methyllysine27 + succinate + formaldehyde + CO2; Mus musculus, Homo sapiens [De Santa 2007, Lan 2007, Hong 2007, Lee 2007]
- [histone H3]-N6-methyllysine27 + 2-oxoglutarate + O2 -> [histone H3]-lysine27 + succinate + formaldehyde + CO2; Homo sapiens [Hong 2007]
- a [histine H3]-N6,N6,N6-trimethyllysine27 + 2 2-oxoglutarate + 2 O2 -> a [histine H3]-N6-methyllysine27 + 2 succinate + 2 formaldehyde + 2 CO2; Homo sapiens [Chen 2012]
- a [histone H3]-N6,N6,N6-trimethyl-L-lysine27 + 2 2-oxoglutarate + 2 O2 -> a [histone H3]-N6-methyl-L-lysine27 + 2 succinate + 2 formaldehyde + 2 CO2; Homo sapiens [Agger 2007]
- a [histone H3]-N6,N6,N6-trimethyl-L-lysine27 + 2-oxoglutarate + O2 -> a [histone H3]-N6,N6-dimethyl-L-lysine27 + succinate + formaldehyde + CO2; Homo sapiens [Agger 2007]
- a [histone H3]-N6,N6-dimethyl-L-lysine27 + 2-oxoglutarate + O2 -> a [histone H3]-N6-methyl-L-lysine27 + succinate + formaldehyde + CO2; Homo sapiens [Agger 2007]

Metals and ions:
- Fe2+ (required); Mus musculus [De Santa 2007]

Inhibitors (-):
- GSK-J4 (both the mRNA and protein levels of mPR3 are significantly reduced compared to controls); Homo sapiens [Chen 2018]
- GSK-J4 (specific inhibitor of the H3K27me3 histone demethylases UTX and JMJD3, inhibits herpes simplex virus HSV-1 reactivation from sensory neurons in vitro; specific inhibitor of the H3K27me3 histone demethylases UTX and JMJD3, inhibits herpes simplex virus HSV-1 reactivation from sensory neurons in vitro); Mus musculus [Messer 2015]
- GSK-J4 (specific inhibitor, application dramatically suppresses Th17 cell differentiation in vitro); Mus musculus [Liu 2015]
- GSKJ4 (inhibitor is active against native and temozolomide-resistant glioblastoma cells, albeit at at a lower effcacy than JIB 04, inhibitor of lysine demethylase KDM5A, EC 1.14.11.67. GSK J4 and JIB 04 strongly synergize and are a potent combination against temozolomide-resistant glioblastoma cells. GSK J4 does not synergize with temozolomide); Homo sapiens [Romani 2019]

Function:
- physiological function (JMJD3 is associated with demethylase KIAA1718. JMJD3 and KIAA1718 directly bind to and regulate the expression of a plethora of common target genes in both a demethylase activity-dependent and -independent manner. JMJD3 and KIAA1718 collaborate to demethylate trimethylated H3K27 (H3K27me3) on a subset of their target genes. Reduction of either JMJD3 or KIAA1718 diminishes polymerase Pol II traveling along the gene bodies of the affected genes while having no effect on the promoter-proximal Pol II. JMJD3 and KIAA1718 also play a role in localizing elongation factors SPT6 and SPT16 to the target genes); Homo sapiens [Chen 2012]
- physiological function (JMJD3 upregulation and NF-kappaB activation occur in the region of the wound edge during keratinocyte wound healing. JMJD3 interacts with NF-kappaB, resulting in increased expression of the inflammatory matrix metalloproteinase, and growth factor genes via demethylation of H3K27me3 at the gene promoters. Inactivation of JMJD3 or NF-kappaB results in aberrant keratinocyte wound healing); Homo sapiens [Na 2016]
- physiological function (JmjC-domain-containing proteins UTX and JMJD3 demethylate tri-methylated Lys 27 on histone H3. Ectopic expression of JMJD3 leads to a strong decrease of H3K27me3 levels and causes delocalization of polycomb proteins in vivo. H3K27me3 demethylation regulated by UTX/JMJD3 proteins is essential for proper development); Homo sapiens [Agger 2007]
- physiological function (JmjC-domain-containing proteins UTX and JMJD3 demethylate tri-methylated Lys 27 on histone H3. H3K27me3 demethylation regulated by UTX/JMJD3 proteins is essential for proper development); Homo sapiens [Agger 2007]
- physiological function (Jmjd3 is expressed in macrophages in response to bacterial products and inflammatory cytokines. Jmjd3 binds PcG target genes and regulates their H3K27me3 levels and transcriptional activity, the activation of Jmjd3 requires NF-kappaB); Mus musculus [De Santa 2007]
- physiological function (Jmjd3 is involved in brown fat development and white fat browning. A significant subset of brown fat-selective genes, but not common fat genes or white fat-selective genes, are demarcated by H3K27me3 in both brown and white preadipocytes. Jmjd3-catalyzed removal of H3K27me3, in part through Rreb1-mediated recruitment, is required for expression of brown fat-selective genes and for development of beige adipocytes both in vitro and in vivo. Gain- and loss-of-function Jmjd3 transgenic mice show age-dependent body weight reduction and cold intolerance, respectively); Mus musculus [Pan 2015]
- physiological function (RNAi inhibition of UTX leads to increased H3K27me3 levels at some HOX gene promoters); Homo sapiens [Lan 2007]
- physiological function (UTX occupies the promoters of HOX gene clusters and regulates their transcriptional output by modulating the recruitment of polycomb repressive complex 1 and the monoubiquitination of histone H2A. UTX associates with mixed-lineage leukemia 2/3 complexes, and during retinoic acid signaling events, the recruitment of the UTX complex to HOX genes results in H3K27 demethylation and a concomitant methylation of H3K4); Homo sapiens [Lee 2007]
- physiological function (UTX specifically removes methyl marks on H3K27 in vitro. The demethylase activity of UTX requires a catalytically active JmjC domain. Overexpression of UTX leads to reduced di- and trimethylation on H3K27 in cells); Homo sapiens [Hong 2007]
- physiological function (at the blastula stage, Jmjd3, Utx and H3K27 methylase Ezh2 show similar expression patterns in the animal cap and marginal zone that give rise to the ectoderm and mesoderm, respectively. The three genes maintain similar expresxadsion patterns in the neural plate, preplacodal ectoderm and axial mesoderm during the gastrula and neurula stages. Later, expression is maintained in the developing brain and cranial sensory tissues, such as the eye and ear, of tailbud embryos); Xenopus tropicalis [Kawaguchi 2012]
- physiological function (both demthylase Utx and Jmjd3 redundantly promote H3K27Me3 removal at, and expression of, a specific subset of genes involved in terminal thymocyte differentiation, especially S1pr1, encoding a sphingosine-phosphate receptor required for thymocyte egress. Thymocyte expression of S1pr1 is not rescued in Jmjd3- and Utx-deficient male mice, which carry the catalytically inactive Utx homolog Uty); Mus musculus [Manna 2015]
- physiological function (demethylase UTX mediates removal of H3K27me3 at the Myog and CKm genes. Transactivator Six4 initially recruits UTX to the regulatory region of muscle genes. The resulting loss of H3K27me3 marks is limited to the region upstream of the transcriptional start site. Blocking polymerase Pol II elongation on transcribed genes leads to increased H3K27me3 within the coding region, and formation of bivalent (H3K27me3/H3K4me3) chromatin domains); Mus musculus [Seenundun 2010]
- physiological function (during the monolayer differentiation of mouse embryonic stem cells into neural stem cells, Jmjd3 controls the expression of key regulators and markers of neurogenesis and is required for commitment to the neural lineage. Jmjd3 targets show distinct patterns of H3K27 methylation and expression); Mus musculus [Burgold 2008]
- physiological function (histone H3 lysine-27 demethylation crucially regulatesT helper cell Th17 differentiation. Activation of naive CD41 T cells immediately induces high expression of Jmjd3. Genetic depletion of Jmjd3 in CD41 T cells specifically impairs Th17 cell differentiation both in vitro and in vivo. Jmjd3-deficient mice are resistant to the induction of experimental autoimmune encephalomyelitis. Inhibition of the H3K27 demethylase activity with the specific inhibitor GSK-J4 dramatically suppresses Th17 cell differentiation in vitro. Jmjd3 directly binds to and reduces the level of H3K27 trimethylation (me3) at the genomic sites of Rorc); Mus musculus [Liu 2015]
- physiological function (histone H3K27 demethylase JMJD3 regulates the fragmentation of spermatogonial cysts. Down-regulation of Jmjd3 in spermatogonial stem cells promotes an increase in undifferentiated spermatogonia but does not affect their differentiation. Germ cell-specific Jmjd3 null male mice have larger testes and sire offspring for a longer period compared to controls. Jmjd3 deficiency induces frequent fragmentation of spermatogonial cysts by abscission of intercellular bridges); Mus musculus [Iwamori 2013]
- physiological function (histone demethylase JMJD3 regulates the expression of neutrophil membrane proteinase 3 (mPR3, EC 3.4.21.76) in lipopolysaccharide-stimulated neutrophils, mostly during the early inflammatory response in sepsis. JMJD3 regulates the expression of mPR3 by changing the level of H3K27me3 in LPS-stimulated neutrophils); Homo sapiens [Chen 2018]
- physiological function (inhibition of Utx1 results in misregulation of hox genes and a striking posterior developmental defect, which is partially rescued by wild-type, but not by catalytically inactive, human Utx); Danio rerio [Lan 2007]
- physiological function (loss of Jmjd3 activity causes perinatal lethality with the complete and selective disruption of the pre-Boetzinger complex, the pacemaker of the respiratory rhythm generator. Jmjd3-null mice die at birth of respiratory failure. The enzymatic activity of Jmjd3 is selectively required for the maintenance of the pre-Boetzinger complex and controls critical regulators of pre-Boetzinger complex activity); Mus musculus [Burgold 2012]
- physiological function (male embryos lacking both H3K27 demethylases Jmjd3 and Utx survive to term. At mid-gestation, embryos demonstrate proper patterning and activation of Hox genes. The embryos retain the Y-chromosome UTtx homolog, UtyY, which cannot demethylate H3K27me3. Embryonic stem cells lacking both Jmjd3 and Utx exhibit a typical decrease in global H3K27me3 levels with differentiation. Retinoic acid differentiations of these embryonic stem cells demonstrate loss of H3K27me3 and gain of H3K4me3 to Hox promoters and other transcription factors, and induce expression similar to control cells. A small subset of genes exhibit decreased expression associated with reduction of promoter H3K4me3 and some low-level accumulation of H3K27me3. Utx and Jmjd3 mutant mouse embryonic fibroblasts demonstrate dramatic loss of H3K27me3 from promoters of several Hox genes and transcription factors); Mus musculus [Shpargel 2014]
- physiological function (microRNA miR-142-3p binds directly to lysine demethylase 6A (KDM6A), which results in demethylation of H3K27me3 and in turn upregulated expression of the anti-apoptotic protein Bcl-2. miR-142-3p knockdown increases autophagy-related protein 16-1-mediated autophagy in in vitro induced human regulatory T cells); Homo sapiens [Gao 2019]
- physiological function (mutation of JMJD3 orthologue, or inhibition of its expression, results in abnormal gonad development); Caenorhabditis elegans [Agger 2007]
- physiological function (the apoptosis rate of cardiomyocytes is significantly exacerbated when Kdm6a is knocked down. The expression of the Na+/Ca2+ exchanger Ncx is significantly upregulated in cardiomyocytes under hypoxia. Knockdown of Kdm6a downregulates the Ncx expression via enhancing H3K27me3 modification on Ncx gene promoter, and attenuates the intracellular calcium-influx ability in cardiomyocytes as a consequence); Rattus norvegicus [Li 2019]
- physiological function (the enzyme is required for shoot development. WOX11 interacts with the enzyme to activate gene expression during shoot development in rice); Oryza sativa Japonica Group [Cheng 2018]
- physiological function (transfection of JMJD3 into HeLa cells causes a specific reduction of trimethyl H3K27, but has no effect on di- and monomethyl H3K27, or histone lysine methylations on H3K4 and H3K9. The enzymatic activity requires the JmjC domain. JMJD3 directly catalyzes the demethylation); Homo sapiens [Xiang 2007]

Expression:
- down-regulated (GSK-J4 reduces both the mRNA and protein levels of mPR3 significantly compared to controls); Homo sapiens [Chen 2018]
- up-regulated (JMJD3 is upregulated in prostate cancer, and its expression is higher in metastatic prostate cancer); Homo sapiens [Xiang 2007]
- up-regulated (Jmjd3 expression is upregulated at the outset of neural commitment); Mus musculus [Burgold 2008]
- up-regulated (lipopolysaccharide (LPS) induces JMJD3 expression in vitro. Neutrophil JMJD3 expression is increased in patients with sepsis compared to controls); Homo sapiens [Chen 2018]
- up-regulated (presence of nickel chloride upregulates the expression of H3K27me3 demethylase Jmjd3 in kidney cancer cells, which is accompanied by the reduction in the protein level of H3K27me3); Homo sapiens [Guo 2016]

Localisation:
- cytoplasm (embryonic fibroblasts display a dynamic nucleocytoplasmic shuttling of endogenous Jmjd3. Jmjd3 is localized both into the cytoplasm and the nucleus, and its nuclear export is dependent on exportin-1); Mus musculus [Kamikawa 2014]
- nucleus; Homo sapiens, Mus musculus [Shen 2012, Seenundun 2010, Chen 2012, Chen 2018, Lan 2007, Burgold 2008]
- nucleus (embryonic fibroblasts display a dynamic nucleocytoplasmic shuttling of endogenous Jmjd3. Jmjd3 is localized both into the cytoplasm and the nucleus, and its nuclear export is dependent on exportin-1); Mus musculus [Kamikawa 2014]
- nucleus (exclusivley nuclear localization); Mus musculus [De Santa 2007]
- nucleus (nuclear localization of Jmjd3 is required for effective demethylation of H3K27me3. The N-terminal region of the protein is responsible for its nuclear placement); Homo sapiens [Kamikawa 2014]

Source tissue:
- UTX is selectively excluded from the HOX loci in embryonic stem cells, in which HOX genes are largely silent; Homo sapiens [Lan 2007]
- adipocyte; Mus musculus [Pan 2015]
- C2C12 cell; Mus musculus [Seenundun 2010]
- cardiomyocyte (cardiomyocyzes cultured in vitro); Rattus norvegicus [Li 2019]
- embryo; Mus musculus, Oryza sativa Japonica Group [Shpargel 2014, Cheng 2018]
- embryo (at the blastula stage, Jmjd3, Utx and H3K27 methylase Ezh2 show similar expression patterns in the animal cap and marginal zone that give rise to the ectoderm and mesoderm, respectively. The three genes maintain similar expresxadsion patterns in the neural plate, preplacodal ectoderm and axial mesoderm during the gastrula and neurula stages. Later, expression is maintained in the developing brain and cranial sensory tissues, such as the eye and ear, of tailbud embryos); Xenopus tropicalis [Kawaguchi 2012]
- embryonic stem cell; Mus musculus [Burgold 2008]
- endosperm; Oryza sativa Japonica Group [Cheng 2018]
- fibroblast; Mus musculus [Kamikawa 2014, Shpargel 2014]
- fibroblast (UTX is enriched around the transcription start sites of many HOX genes in primary human fibroblasts); Homo sapiens [Lan 2007]
- HaCaT cell; Homo sapiens [Na 2016]
- HEK-293T cell; Homo sapiens [Guo 2016]
- HL-60 cell; Homo sapiens [Chen 2012]
- keratinocyte; Homo sapiens [Na 2016]
- kidney (kidney cancer cell); Homo sapiens [Guo 2016]
- leaf; Oryza sativa Japonica Group [Cheng 2018]
- macrophage (expressed in macrophages in response to bacterial products and inflammatory cytokines); Mus musculus [De Santa 2007]
- neuron (primary adult murine trigeminal ganglion neuron); Mus musculus [Messer 2015]
- neutrophil (neutrophil JMJD3 expression is increased in patients with sepsis); Homo sapiens [Chen 2018]
- panicle; Oryza sativa Japonica Group [Cheng 2018]
- preadipocyte; Mus musculus [Pan 2015]
- RAW-264.7 cell; Mus musculus [De Santa 2007, Das 2010]
- root; Oryza sativa Japonica Group [Cheng 2018]
- seedling; Oryza sativa Japonica Group [Cheng 2018]
- shoot; Oryza sativa Japonica Group [Cheng 2018]
- shoot apical meristem; Oryza sativa Japonica Group [Cheng 2018]
- spermatogonium (spermatogonial stem cell); Mus musculus [Iwamori 2013]
- THP-1 cell; Homo sapiens [Chen 2018]
- thymocyte; Mus musculus [Manna 2015]

Variants:
- E1148A (mutation in the catalytic JmjC-domain of UTX, abrogates enzymatic activity); Homo sapiens [Lee 2007]
- H1146A (mutation in the catalytic JmjC-domain of UTX, abrogates enzymatic activity); Homo sapiens [Lee 2007]

Crystal structure:
- crystal structures of the catalytic fragment of UTX/KDM6A, in the free and H3 peptide-bound forms. The catalytic jumonji domain binds H3 residues 25-33, recognizing H3R26, H3A29, and H3P30 in a sequence-specific manner, in addition to H3K27me3 in the catalytic pocket. A zinc-binding domain, conserved within the KDM6 family, binds residues 17-21 of H3. The zinc-binding domain changes its conformation upon H3 binding, and thereby recognizes the H3L20 side chain via a hydrophobic patch on its surface, which is inaccessible in the H3-free form. Residues H3R17, H3L20, H3R26, H3A29, H3P30, and H3T32 are each important for demethylation; Homo sapiens [Sengoku 2011]

Cloning:
- gene KDM6B, quantitative real-time PCR enzyme expression analysis; Homo sapiens [Chen 2018]

Application:
- medicine (H3K27 methylation imposes ligand-dependent regulation of the estrogen receptor alpha-dependent apoptotic response via Bcl-2 in breast cancer cells. The activation of BCL2 transcription is dependent on the simultaneous inactivation of the H3K27 methyltransferase, EZH2, and the demethylation of H3K27 at a poised enhancer by the estrogen receptor alpha-dependent recruitment of JMJD3 in hormone-dependent breast cancer cells. This pathway is modified in cells resistant to anti-estrogen, which constitutively express BCL2); Homo sapiens [Svotelis 2011]
- medicine (JMJD3 is upregulated in prostate cancer, and its expression is higher in metastatic prostate cancer); Homo sapiens [Xiang 2007]
- medicine (JMJD3 upregulation and NF-kappaB activation occur in the region of the wound edge during keratinocyte wound healing. JMJD3 interacts with NF-kappaB, resulting in increased expression of the inflammatory matrix metalloproteinase, and growth factor genes via demethylation of H3K27me3 at the gene promoters. Inactivation of JMJD3 or NF-kappaB results in aberrant keratinocyte wound healing); Homo sapiens [Na 2016]
- medicine (demethylase Kdm6a expression is significantly upregulated in a rat acute myocardial infarction model and in hypoxia induction); Rattus norvegicus [Li 2019]
- medicine (in renal cell carcinoma, UTX and JMJD3 transcripts are significantly increased compared to normal tissues. The level of trimethylated H3K27 is lower in cancer tissues compared to normal tissues, but expression of the H3K27 methyltransferase EZH2 is increased); Homo sapiens [Shen 2012]
- medicine (inhibition of JMJD3 and UTX blocks reactivation-induced H3K27me3 demethylation of herpes simplex virus genomes); Mus musculus [Messer 2015]
- medicine (presence of nickel chloride upregulates the expression of H3K27me3 demethylase Jmjd3 in kidney cancer cells, which is accompanied by the reduction in the protein level of H3K27me3); Homo sapiens [Guo 2016]
- medicine (upon exposure of macrophages to Bacillus anthracis, lethal toxin, substantial cell death is induced with a survival rate of around 40%. The expression of Jmjd3 is induced 8fold in intoxication-resistant cells generated by treatment with lipopolysaccharides of RAW 264.7 cells. These intoxication-resistant cell lines are maintained for 8 passages and have a survival rate of around 100% on secondary exposure to lethal toxin and lipopolysaccharides); Mus musculus [Das 2010]

Enzyme: EC 1.14.11.68: [histone H3]-trimethyl-L-lysine27 demethylase.
Synonyms: F18E9.5, histone demethylase, jmjd-3.1, JMJD3, KDM6A, Kdm6al, KDM6B, KDM6C, lysine-specific demethylase 6A, lysine-specific demethylase 6B, UTX, UTX1, UTY
Protein:
- Homo sapiens [Svotelis 2011]
- cultivars Zhonghua11 and Hwayoung; Oryza sativa Japonica Group [Cheng 2018]
- jmjd-3.1 (Q95QK3); Caenorhabditis elegans [Agger 2007]
- Kdm6a (A0A0G2K6D0) (isoform Kdm6a); Rattus norvegicus [Li 2019]
- KDM6A (O15550); Homo sapiens [Gao 2019, Sengoku 2011, Lan 2007, Hong 2007]
- KDM6A (O15550) (isoform Utx); Homo sapiens [Lee 2007]
- Kdm6a (O70546); Mus musculus [Seenundun 2010]
- Kdm6a (O70546), Kdm6b (Q5NCY0); Mus musculus [Messer 2015]
- Kdm6a (O70546), Kdm6b (Q5NCY0) (Kdm6a (O70546): isoform Utx; Kdm6b (Q5NCY0): isoform Jmjd3); Mus musculus [Shpargel 2014]
- kdm6al (A1L1S9) (isoform Utx1); Danio rerio [Lan 2007]
- kdm6b (K9K8P2) (isoform Jmjd3); Xenopus tropicalis [Kawaguchi 2012]
- KDM6B (O15054); Homo sapiens [Na 2016, Xiang 2007, Kamikawa 2014, Chen 2012, Chen 2018, Guo 2016]
- KDM6B (O15054) (isoform KDM6B); Homo sapiens [Romani 2019]
- KDM6B (O15054), KDM6A (O15550); Homo sapiens [Agger 2007]
- KDM6B (O15054), KDM6A (O15550) (KDM6B (O15054): isoform Jmjd3; KDM6A (O15550): isoform Utx); Homo sapiens [Shen 2012]
- Kdm6b (Q5NCY0); Mus musculus [Burgold 2012, Pan 2015, Kamikawa 2014, Liu 2015, Manna 2015, Burgold 2008, Iwamori 2013]
- Kdm6b (Q5NCY0) (isoform Jmjd3); Mus musculus [De Santa 2007, Das 2010]
Names used:
- F18E9.5; Caenorhabditis elegans [Agger 2007]
- histone demethylase; Homo sapiens [Chen 2018]
- histone H3K27me3 demethylase; Oryza sativa Japonica Group [Cheng 2018]
- JMJ705; Oryza sativa Japonica Group [Cheng 2018]
- jmjd-3.1; Caenorhabditis elegans [Agger 2007]
- JMJD3; Mus musculus, Homo sapiens [De Santa 2007, Chen 2018, Agger 2007, Shpargel 2014, Burgold 2008, Das 2010]
- KDM6A; Homo sapiens, Rattus norvegicus, Mus musculus [Sengoku 2011, Li 2019, Agger 2007, Shpargel 2014]
- Kdm6al; Danio rerio [Lan 2007]
- KDM6B; Mus musculus, Homo sapiens, Xenopus tropicalis [De Santa 2007, Chen 2018, Kawaguchi 2012, Agger 2007, Shpargel 2014, Burgold 2008, Das 2010, Romani 2019]
- lysine-specific demethylase 6A; Homo sapiens [Agger 2007]
- lysine-specific demethylase 6B; Homo sapiens [Agger 2007]
- UTX; Homo sapiens, Mus musculus [Agger 2007, Shpargel 2014]
- UTX1; Danio rerio [Lan 2007]

References:
[Na 2016] Na, J.; Lee, K.; Na, W.; Shin, J.; Lee, M.; Yune, T.; Lee, H.; Jung, H.; Kim, W.; Ju, B. Histone H3K27 demethylase JMJD3 in cooperation with NF-kappaB regulates keratinocyte wound healing (2016), J. Invest. Dermatol., 136, 847-858 .
[Shen 2012] Shen, Y.; Guo, X.; Wang, Y.; Qiu, W.; Chang, Y.; Zhang, A.; Duan, X. Expression and significance of histone H3K27 demethylases in renal cell carcinoma (2012), BMC Cancer, 12, 470 .
[De Santa 2007] De Santa, F.; Totaro, M.G.; Prosperini, E.; Notarbartolo, S.; Testa, G.; Natoli, G. The histone H3 lysine-27 demethylase Jmjd3 links inflammation to inhibition of polycomb-mediated gene silencing (2007), Cell, 130, 1083-1094 .
[Gao 2019] Gao, J.; Gu, J.; Pan, X.; Gan, X.; Ju, Z.; Zhang, S.; Xia, Y.; Lu, L.; Wang, X. Blockade of miR-142-3p promotes anti-apoptotic and suppressive function by inducing KDM6A-mediated H3K27me3 demethylation in induced regulatory T cells (2019), Cell Death Dis., 10, 332 .
[Burgold 2012] Burgold, T.; Voituron, N.; Caganova, M.; Tripathi, P.P.; Menuet, C.; Tusi, B.K.; Spreafico, F.; Bevengut, M.; Gestreau, C.; Buontempo, S.; Simeone, A.; Kruidenier, L.; Natoli, G.; Casola, S.; Hilaire, G.; Testa, G. The H3K27 demethylase JMJD3 is required for maintenance of the embryonic respiratory neuronal network, neonatal breathing, and survival (2012), Cell Rep., 2, 1244-1258 .
[Xiang 2007] Xiang, Y.; Zhu, Z.; Han, G.; Lin, H.; Xu, L.; Chen, C.D. JMJD3 is a histone H3K27 demethylase (2007), Cell Res., 17, 850-857 .
[Pan 2015] Pan, D.; Huang, L.; Zhu, L.J.; Zou, T.; Ou, J.; Zhou, W.; Wang, Y.X2 Jmjd3-mediated H3K27me3 dynamics orchestrate brown fat development and regulate white fat plasticity (2015), Dev. Cell, 35, 568-583 .
[Seenundun 2010] Seenundun, S.; Rampalli, S.; Liu, Q.C.; Aziz, A.; Palii, C.; Hong, S.; Blais, A.; Brand, M.; Ge, K.; Dilworth, F.J. UTX mediates demethylation of H3K27me3 at muscle-specific genes during myogenesis (2010), EMBO J., 29, 1401-1411 .
[Svotelis 2011] Svotelis, A.; Bianco, S.; Madore, J.; Huppe, G.; Nordell-Markovits, A.; Mes-Masson, A.M.; Gevry, N. H3K27 demethylation by JMJD3 at a poised enhancer of anti-apoptotic gene BCL2 determines ERalpha ligand dependency (2011), EMBO J., 30, 3947-3961 .
[Kamikawa 2014] Kamikawa, Y.F.; Donohoe, M.E. The localization of histone H3K27me3 demethylase Jmjd3 is dynamically regulated (2014), Epigenetics, 9, 834-841 .
[Sengoku 2011] Sengoku, T.; Yokoyama, S. Structural basis for histone H3 Lys 27 demethylation by UTX/KDM6A (2011), Genes Dev., 25, 2266-2277 .
[Chen 2012] Chen, S.; Ma, J.; Wu, F.; Xiong, L.J.; Ma, H.; Xu, W.; Lv, R.; Li, X.; Villen, J.; Gygi, S.P.; Liu, X.S.; Shi, Y. The histone H3 Lys 27 demethylase JMJD3 regulates gene expression by impacting transcriptional elongation (2012), Genes Dev., 26, 1364-1375 .
[Chen 2018] Chen, Y.; Liu, Z.; Pan, T.; Chen, E.; Mao, E.; Chen, Y.; Tan, R.; Wang, X.; Tian, R.; Liu, J.; Qu, H. JMJD3 is involved in neutrophil membrane proteinase 3 overexpression during the hyperinflammatory response in early sepsis (2018), Int. Immunopharmacol., 59, 40-46 .
[Kawaguchi 2012] Kawaguchi, A.; Ochi, H.; Sudou, N.; Ogino, H. Comparative expression analysis of the H3K27 demethylases, JMJD3 and UTX, with the H3K27 methylase, EZH2, in Xenopus (2012), Int. J. Dev. Biol., 56, 295-300 .
[Li 2019] Li, Y.; Quan, X.; Li, X.; Pan, Y.; Zhang, T.; Liang, Z.; Wang, Y. Kdm6A protects against hypoxia-induced cardiomyocyte apoptosis via H3K27me3 demethylation of Ncx gene (2019), J. Cardiovasc. Transl. Res., 12, 488-495 .
[Liu 2015] Liu, Z.; Cao, W.; Xu, L.; Chen, X.; Zhan, Y.; Yang, Q.; Liu, S.; Chen, P.; Jiang, Y.; Sun, X.; Tao, Y.; Hu, Y.; Li, C.; Wang, Q.; Wang, Y.; Chen, C.D.; Shi, Y.; Zhang, X. The histone H3 lysine-27 demethylase Jmjd3 plays a critical role in specific regulation of Th17 cell differentiation (2015), J. Mol. Cell Biol., 7, 505-516 .
[Messer 2015] Messer, H.G.; Jacobs, D.; Dhummakupt, A.; Bloom, D.C. Inhibition of H3K27me3-specific histone demethylases JMJD3 and UTX blocks reactivation of herpes simplex virus 1 in trigeminal ganglion neurons (2015), J. Virol., 89, 3417-3420 .
[Manna 2015] Manna, S.; Kim, J.; Bauge, C.; Cam, M.; Zhao, Y.; Shetty, J.; Vacchio, M.; Castro, E.; Tran, B.; Tessarollo, L.; Bosselut, R. Histone H3 lysine 27 demethylases Jmjd3 and Utx are required for T-cell differentiation (2015), Nat. Commun., 6, 8152 .
[Lan 2007] Lan, F.; Bayliss, P.E.; Rinn, J.L.; Whetstine, J.R.; Wang, J.K.; Chen, S.; Iwase, S.; Alpatov, R.; Issaeva, I.; Canaani, E.; Roberts, T.M.; Chang, H.Y.; Shi, Y. A histone H3 lysine 27 demethylase regulates animal posterior development (2007), Nature, 449, 689-694 .
[Agger 2007] Agger, K.; Cloos, P.A.; Christensen, J.; Pasini, D.; Rose, S.; Rappsilber, J.; Issaeva, I.; Canaani, E.; Salcini, A.E.; Helin, K. UTX and JMJD3 are histone H3K27 demethylases involved in HOX gene regulation and development (2007), Nature, 449, 731-734 .
[Shpargel 2014] Shpargel, K.B.; Starmer, J.; Yee, D.; Pohlers, M.; Magnuson, T. KDM6 demethylase independent loss of histone H3 lysine 27 trimethylation during early embryonic development (2014), PLoS Genet., 10, e1004507 .
[Burgold 2008] Burgold, T.; Spreafico, F.; De Santa, F.; Totaro, M.; Prosperini, E.; Natoli, G.; Testa, G. The histone H3 lysine 27-specific demethylase Jmjd3 is required for neural commitment (2008), PLoS ONE, 3, e3404 .
[Das 2010] Das, N.; Jung, K.; Chai, Y. The role of NF-kappaB and H3K27me3 demethylase, Jmjd3, on the anthrax lethal toxin tolerance of RAW 264.7 cells (2010), PLoS ONE, 5, e9913 .
[Iwamori 2013] Iwamori, N.; Iwamori, T.; Matzuk, M.M. H3K27 demethylase, JMJD3, regulates fragmentation of spermatogonial cysts (2013), PLoS One, 8, e72689 .
[Hong 2007] Hong, S.; Cho, Y.W.; Yu, L.R.; Yu, H.; Veenstra, T.D.; Ge, K. Identification of JmjC domain-containing UTX and JMJD3 as histone H3 lysine 27 demethylases (2007), Proc. Natl. Acad. Sci. USA, 104, 18439-18444 .
[Lee 2007] Lee, M.G.; Villa, R.; Trojer, P.; Norman, J.; Yan, K.P.; Reinberg, D.; Di Croce, L.; Shiekhattar, R. Demethylation of H3K27 regulates polycomb recruitment and H2A ubiquitination (2007), Science, 318, 447-450 .
[Guo 2016] Guo, X.; Zhang, Y.; Zhang, Q.; Fa, P.; Gui, Y.; Gao, G.; Cai, Z. The regulatory role of nickel on H3K27 demethylase JMJD3 in kidney cancer cells (2016), Toxicol. Ind. Health, 32, 1286-92 .
[Romani 2019] Romani, M.; Daga, A.; Forlani, A.; Pistillo, M.P.; Banelli, B. Targeting of histone demethylases KDM5A and KDM6B inhibits the proliferation of temozolomide-resistant glioblastoma cells (2019), Cancers (Basel), 11, 878 .
[Cheng 2018] Cheng, S.; Tan, F.; Lu, Y.; Liu, X.; Li, T.; Yuan, W.; Zhao, Y.; Zhou, D.X. WOX11 recruits a histone H3K27me3 demethylase to promote gene expression during shoot development in rice (2018), Nucleic Acids Res., 46, 2356-2369.